Type: protein
Organism: Homo sapiens

Curated causal relations that act on it:
Ub:E2 (complex: E2 conjugating enzyme, Ubiquitin) up-regulates the activity of [this protein] by ubiquitination.
  Evidence (PMID 34199813; Homo sapiens): The ubiquitination process is mediated sequentially by three classes of enzymes consisting of a Ub-activating enzyme E1, a Ub-conjugating enzyme E2, and a Ub ligase E3. Ub is first activated by E1 in an adenosine 5′-triphosphate (ATP)-dependent manner t

Regulated entity: VPS41
Identifier: P49754
Protein name: Vacuolar protein sorting-associated protein 41 homolog